SQT1 (SGD:S000001451)
GO-CAM causal activity model. Organism: Saccharomyces cerevisiae S288C.

Annotated activities:
- SQT1 acts in ribosomal large subunit assembly [mutant phenotype: PMID 9271392]
- SQT1 acts in ribosomal large subunit biogenesis [mutant phenotype: PMID 26112308]
- SQT1 has unfolded protein holdase activity; primary input RPL10 [direct assay: PMID 26112308]
Other statements:
- SQT1 (located in cytoplasm) [high throughput direct assay: PMID 11914276]
- SQT1 (located in cytosol) [direct assay: PMID 9271392]